FLI1: innate immunity interactions
Curated in InnateDB. Organism: Homo sapiens.

CD68 interacts with FLI1 (physical association; CD68 dna). unspecified method, PMID 12676954; electrophoretic mobility supershift assay, monocyte, peripheral blood, PMID 12676954; chromatin immunoprecipitation assays, monocyte, peripheral blood, PMID 12676954
ERG interacts with FLI1 (physical association). pull down, PMID 9681824
FLI1 physically interacts with Jun (physical interaction). anti tag coimmunoprecipitation, PMID 7648395
FLI1 physically interacts with Junb (physical interaction). anti tag coimmunoprecipitation, PMID 7648395
FLI1 physically interacts with Jund (physical interaction). anti tag coimmunoprecipitation, PMID 7648395
FLI1 physically interacts with SMAD3 (physical interaction). two hybrid, PMID 20211142; pull down, PMID 20211142